Scheme of Campylobacter concisus-induced impairment of ENaC-dependent Na+ absorption in colonic epithelial cells
Campylobacter concisus Impairs Sodium Absorption in Colonic Epithelium via ENaC Dysfunction and Claudin-8 Disruption. Praveen Kumar Nattramilarasu, et al. Int J Mol Sci. 2020 Jan;21(2):373. PMC7013563, F11

Scheme of Campylobacter concisus-induced impairment of ENaC-dependent Na+ absorption in colonic epithelial cells. In diarrheal state, glucocorticoid and mineralocorticoid receptors (GR and MR) are activated by glucocorticoids (GC) like dexamethasone and mineralocorticoids (MC) like aldosterone respectively. GR and MR forms a heterodimer, binds to steroid-responsive element (SRE) and activates the expression of β/γ ENaC genes with the subsequent protein synthesis to enhance the electrogenic Na+ absorption. Butyrate inhibits histone deacetylation to intensify the expression of β/γ ENaC genes. GC (dexamethasone), MC (aldosterone) and butyrate were the activators of ENaC used in our experimental setup []. From the findings of our study, the red arrows in the figure represent C. concisus-induced transcriptional down-regulation or dysregulation of protein synthesis. The green arrows in the figure represent the transcriptional up-regulation and activation of signaling pathways (ERK pathway) by C. concisus. C. concisus promoted the transcriptional up-regulation of interleukin-32 (IL-32), which might increase its protein expression (indicated by upward green arrow) and lead to activation of neural precursor cell expressed developmentally down-regulated protein (NEED4-2)-dependent ubiquitination of ENaC (via ERK) and impair ENaC-dependent Na+ absorption. The dotted green lines represent the predicted activation of IL-32 by upstream regulators IFN-γ, IL-1β and bacterial LPS (lipopolysaccharides), which could contribute to ERK activation leading to ENaC dysfunction in DBA-stimulated controls 48 h after C. concisus infection (bioinformatics prediction from RNA-Seq data by Ingenuity Pathway Analysis (IPA) software). The mRNA expression of NEED4-2 in the HT-29/B6-GR/MR cell model is confirmed through RNA-Seq data. However, the regulation of NEDD4-2 via ERK1/2 and ubiquitination of ENaC which might lead to disassembly of ENaC subunits from epithelium is also a prediction through IPA. The reduction in claudin-8 protein expression by C. concisus is indicated by red color. The reduction in claudin-8 expression and protein redistribution perturbs the ionic paracellular barrier and leads to back leakage of Na+ into the apical side, contributing to the net loss of Na+.
